MNXR115338: chitinase

Reaction: chitin + H2O = 2 a chitodextrin
Not balanced or not checked.
EC numbers: 3.2.1.14 (chitinase)

The same reaction in each source database:
- MetaCyc 3.2.1.14-RXN: chitin + H2O => 2 a chitodextrin
